MNXR170494: reaction in the MetaNetX namespace

Reaction: [phosphate](n+1) (MNXM1088883) + CDP (MNXM1102191) = [phosphate](n) (MNXM1088996) + CTP (MNXM1103718)
Not balanced or not checked.

The same reaction in each source database:
- Rhea 55408: [phosphate](n) + CTP = [phosphate](n+1) + CDP
